Reaction: 1,2-Diacyl-sn-glycerol(18:1(9Z)/18:0) (MNXM1091544) + CDP-ethanolamine (MNXM1103456) = Phosphatidylethanolamine(18:1(9Z)/18:0) (MNXM1093878) + CMP (MNXM1103302)
Not balanced or not checked.
Compounds:
- 1,2-Diacyl-sn-glycerol(18:1(9Z)/18:0) (MNXM1091544; biggM:12dgr1819Z180)
- CDP-ethanolamine (MNXM1103456; chebi:57876), C11H19N4O11P2, charge -1, SMILES NC1=NC(=O)N([C@@H]2O[C@H](COP(=O)([O-])OP(=O)([O-])OCC[NH3+])[C@@H](O)[C@H]2O)C=C1
- Phosphatidylethanolamine(18:1(9Z)/18:0) (MNXM1093878; biggM:pe1819Z180)
- CMP (MNXM1103302; chebi:60377), C9H12N3O8P, charge -2, SMILES NC1=NC(=O)N([C@@H]2O[C@H](COP(=O)([O-])[O-])[C@@H](O)[C@H]2O)C=C1

The same reaction in each source database:
- BiGG: CMP C9H12N3O8P + H+ + Phosphatidylethanolamine(18:1(9Z)/18:0) = CDPethanolamine C11H19N4O11P2 + 1,2-Diacyl-sn-glycerol(18:1(9Z)/18:0)

Names: CDP-ethanolamine: diacylglycerol ethanolamine phosphotransferase (18:1(9Z)/18:0)

Source identifiers: BiGG ETHAPT_OLE_STC_c
MetaNetX MNXR156263
